CANX (calnexin)
Signalling relations curated in SPIKE. Organism: Homo sapiens.

- Interacts with: HTR3A (IP) [PMID 16189514]; RPL7 [PMID 17258209]; CD82 (IP) [PMID 16189514]; ITGB1 (IP) [PMID 16189514]; SMURF2 (Y2H) [PMID 15231748]; TNFRSF1A (Y2H) [PMID 14743216, 17145710]; TSHR (IP) [PMID 16189514]; CFTR (Y2H) [PMID 12208510, 17145710]; TRA (IP) [PMID 16189514]; SSR1 (IP) [PMID 17380188]; MTNR1A (Y2H) [PMID 17145710]; MTNR1B (Y2H) [PMID 17145710]; NDRG1 (Y2H) [PMID 17145710]; PRAF2 [PMID 15757671]; FAM107A (Y2H) [PMID 16169070, 17145710]; TRPV4 (Y2H) [PMID 17145710]; CD1D (IP) [PMID 16189514]; MBTPS1 (IP) [PMID 16189514]; SERPINA1 (IP) [PMID 17380188]; PMP22 (IP) [PMID 16189514]; PRKCSH (IP) [PMID 16189514]; F8 (IP) [PMID 16189514]; IKBKG (Y2H) [PMID 14743216, 17145710]